L-isoleucine biosynthesis in Mannheimia succiniciproducens (strain KCTC 0769BP / MBEL55E)

Class: Amino-acid biosynthesis

Sub-pathway: L-isoleucine from 2-oxobutanoate
Step 2 of 4: Ketol-acid reductoisomerase (NADP(+)), gene ilvC (MS0045), UniProt Q65WK8, EC 1.1.1.86
  (2R)-2,3-dihydroxy-3-methylbutanoate + NADP(+) = (2S)-2-acetolactate + NADPH + H(+) [RHEA:22068]
  (2R,3R)-2,3-dihydroxy-3-methylpentanoate + NADP(+) = (S)-2-ethyl-2-hydroxy-3-oxobutanoate + NADPH + H(+) [RHEA:13493]
  Cofactors: Mg(2+)
  Function: Involved in the biosynthesis of branched-chain amino acids (BCAA). Catalyzes an alkyl-migration followed by a ketol-acid reduction of (S)-2-acetolactate (S2AL) to yield (R)-2,3-dihydroxy-isovalerate. In the isomerase reaction, S2AL is rearranged via a Mg-dependent methyl migration to produce 3-hydroxy-3-methyl-2-ketobutyrate (HMKB). In the reductase reaction, this 2-ketoacid undergoes a metal-dependent reduction by NADPH to yield (R)-2,3-dihydroxy-isovalerate.
  Evidence for the pathway: by sequence model
Step 3 of 4: Dihydroxy-acid dehydratase, gene ilvD (MS2219), UniProt Q65QD4, EC 4.2.1.9
  (2R)-2,3-dihydroxy-3-methylbutanoate => 3-methyl-2-oxobutanoate + H2O [RHEA:24809]
  (2R,3R)-2,3-dihydroxy-3-methylpentanoate => (S)-3-methyl-2-oxopentanoate + H2O [RHEA:27694]
  Cofactors: [2Fe-2S] cluster, Mg(2+)
  Function: Functions in the biosynthesis of branched-chain amino acids. Catalyzes the dehydration of (2R,3R)-2,3-dihydroxy-3-methylpentanoate (2,3-dihydroxy-3-methylvalerate) into 2-oxo-3-methylpentanoate (2-oxo-3-methylvalerate) and of (2R)-2,3-dihydroxy-3-methylbutanoate (2,3-dihydroxyisovalerate) into 2-oxo-3-methylbutanoate (2-oxoisovalerate), the penultimate precursor to L-isoleucine and L-valine, respectively.
  Evidence for the pathway: by sequence model
